SynGO synapse annotation of Cbln1
GO-CAM causal activity model. Organism: Mus musculus.
Rationale: Nrxn1/3 - Cbln1/2 trans-synaptic signaling complexes differentially control NMDA- and AMPA-receptors in different synapses in diverse neural circuits without regulating synapse or spine formation. The Neurexin alternative splicing site 4 (SS4) is critical to these signaling pathways. Summary of paper figures; Figure 1: Constitutive Cbln2 deletion increases AMPAR-EPSCs and suppresses NMDAR-EPSCs at CA1→subiculum synapses formed on both burst- and regular-spiking subiculum neurons, and additionally blocks NMDAR-dependent LTP in regular-spiking neurons without affecting cAMP-dependent LTP in burst-spiking neurons. Figure 2: Constitutive Cbln2 deletion impairs contextual memory in the two-chamber avoidance test. Figure 3: Constitutive Cbln2 deletion does not alter the overall synapse density in the subiculum. Figure 4: Constitutive Cbln2 deletion occludes regulation of postsynaptic AMPAR- and NMDAR-EPSCs by presynaptic Nrxn1SS4+ and Nrxn3SS4+, respectively. Figure 5: Cbln1 and Cbln2 double KO in the subiculum phenocopies the Cbln2 single KO at CA1→subiculum synapses. Figure 6: Nrxn1SS4+ - Cbln2 signaling controls NMDAR-EPSCs but not AMPAR-EPSCs in the PFC, whereas Nrxn3SS4+-Cbln2 signaling does not regulate either AMPAR- or NMDAR-EPSCs in the PFC. Figure 7: Constitutive Cbln2 deletion does not alter the overall synapse density in the PFC. Figure 8: Nrxn3SS4+ - Cbln1 signaling controls AMPAR-EPSCs in the cerebellum, but in this brain region Nrxn1SS4+ - Cbln1 signaling has no effect.. Experimental description: M&M: "The Cbln1 conditional KO and Cbln2 conditional/constitutive KO mouse lines were described in Seigneur and Südhof, 2017. SS4 +conditional knockin (cKI) mice of Nrxn1 and Nrxn3 were described previously (Aoto et al., 2013; Dai et al., 2019; Dai et al., 2021). All mice above were maintained on a mixed C57BL/6/SV129/CD1 (wild type) background."

Annotated activities:
1. activity of Cbln1 [cell fractionation, confocal microscopy, electrophysiology assay, immunodetection assay, knockout, qualitative western immunoblotting: PMID 36205393]
   part of: trans-synaptic signaling, modulating synaptic transmission (occurs in glutamatergic synapse (part of cerebellum)) [PMID 36205393]

Gene products: Cbln1